Type: protein
Organism: Homo sapiens

Curated causal relations that act on it:
PPARGC1A (Peroxisome proliferator-activated receptor gamma coactivator 1-alpha) up-regulates [this protein] (indirect).
  Evidence (PMID 18074631; Mus musculus): In fact, experiments with either genetic knockouts or RNAi for the PGC1s show that the ability of ROS to induce a ROS scavenging programme depends entirely on the PGC1s. This includes genes encoding mitochondrial proteins like SOD2, but also includes cytoplasmic proteins such as catalase and [this protein]. Cells lacking PGC1alpha are hypersensitive to death from oxidative stress caused by H2O2 or paraquat.

ABL1 (Tyrosine-protein kinase ABL1) up-regulates the activity of [this protein] by phosphorylation at Tyr98 (EILNSLKyVRPGGGF).
  Evidence (PMID 12893824; Homo sapiens): [this protein] also functions as a substrate for c-Abl- and Arg-mediated phosphorylation on Tyr-96. The results further show that c-Abl and Arg stimulate GPx activity and that these kinases contribute to GPx-mediated protection of cells against oxidative stress.

ABL2 (Tyrosine-protein kinase ABL2) up-regulates the activity of [this protein] by phosphorylation at Tyr98 (EILNSLKyVRPGGGF).
  Evidence (PMID 12893824; Homo sapiens): [this protein] also functions as a substrate for c-Abl- and Arg-mediated phosphorylation on Tyr-96. The results further show that c-Abl and Arg stimulate GPx activity and that these kinases contribute to GPx-mediated protection of cells against oxidative stress.

Regulated entity: GPX1
Identifier: P07203
Protein name: Glutathione peroxidase 1